Colanic Acid Building Blocks Biosynthesis (SMP0000967, PW000951)

Organism: Escherichia coli
Category: Metabolite Pathway / Metabolic

Reactions and transport
1. α-D-mannose [Periplasmic Space] + HPr - phosphorylated [Cytosol] => α-D-Mannose 6-phosphate [Cytosol] + HPr [Cytosol]; catalyst: mannose PTS permease (manY, manZ, manX) in Inner Membrane
2. β-D-Glucose [Periplasmic Space] + HPr - phosphorylated [Cytosol] => β-D-Glucose 6-phosphate [Cytosol] + HPr [Cytosol]; catalyst: glucose PTS permease (ptsG, crr) in Inner Membrane; EC 2.7.1.69
3. D-Fructose [Periplasmic Space] + HPr - phosphorylated [Cytosol] => HPr [Cytosol] + Fructose 6-phosphate [Cytosol]; catalyst: mannose PTS permease (manY, manZ, manX) in Inner Membrane
4. β-D-Glucose 6-phosphate => Fructose 6-phosphate; catalyst: phosphoglucose isomerase (pgi); EC 5.3.1.9; in Cytosol
5. β-D-Glucose 6-phosphate <=> Glucose 6-phosphate; spontaneous
6. Glucose 6-phosphate <=> α-D-glucose-1-phosphate; catalyst: Phosphoglucomutase-1 (PGM1)
7. α-D-glucose-1-phosphate + Hydrogen Ion + Uridine triphosphate => Uridine diphosphate glucose + Pyrophosphate; catalyst: UTP--glucose-1-phosphate uridylyltransferase_ (galU)
8. Water + Uridine diphosphate glucose + 2 NAD => 2 NADH + 3 Hydrogen Ion + Uridine diphosphate glucuronic acid; catalyst: UDP-glucose 6-dehydrogenase (ugd); EC 1.1.1.22
9. Uridine diphosphate glucose => Uridine diphosphategalactose; catalyst: galactose-1-phosphate uridylyltransferase (galT)
10. α-D-Mannose 6-phosphate <=> α-D-Mannose 1-phosphate; catalyst: Phosphomannomutase (cpsG); EC 5.4.2.8
11. Hydrogen Ion + α-D-Mannose 1-phosphate + Guanosine triphosphate => Guanosine diphosphate mannose + Pyrophosphate; catalyst: Mannose-1-phosphate guanylyltransferase (cpsB)
12. Guanosine diphosphate mannose => Water + GDP-4-Dehydro-6-deoxy-D-mannose; catalyst: GDP-mannose 4,6-dehydratase (gmd); EC 4.2.1.47
13. Hydrogen Ion + NADPH + GDP-4-Dehydro-6-deoxy-D-mannose => NADP + GDP-L-fucose; catalyst: GDP-L-fucose synthase (fcl); EC 1.1.1.271
14. Uridine diphosphategalactose + Uridine diphosphate glucose + GDP-L-fucose + Uridine diphosphate glucuronic acid => Colanic acid biosynthesis protein wcaK (wcaK); in Cytosol
15. α-D-Mannose 6-phosphate => Fructose 6-phosphate; catalyst: Mannose-6-phosphate isomerase (manA); in Cytosol

Proteins
GDP-mannose 4,6-dehydratase (gmd, P0AC88); Glucose-specific phosphotransferase enzyme IIA component (crr, P69783); PTS system mannose-specific EIIAB component (manX, P69797); PTS system glucose-specific EIICB component (ptsG, P69786); UTP--glucose-1-phosphate uridylyltransferase_ (galU, P0AEP3); Glucose-6-phosphate isomerase (pgi, P0A6T1); Galactose-1-phosphate uridylyltransferase (galT, P09148); Phosphocarrier protein HPr (ptsH, P0AA04); Mannose-6-phosphate isomerase (manA, P00946); Colanic acid biosynthesis protein wcaK (wcaK, P71242); Mannose permease IID component (manZ, P69805); Phosphoglucomutase-1 (PGM1, P36871); Mannose permease IIC component (manY, P69801); UDP-glucose 6-dehydrogenase (ugd, P76373); GDP-L-fucose synthase (fcl, P32055); Phosphomannomutase (cpsG, P24175); Mannose-1-phosphate guanylyltransferase (cpsB, P24174)

Metabolites
D-Fructose; Fructose 6-phosphate; GDP-4-Dehydro-6-deoxy-D-mannose; GDP-L-fucose; Glucose 6-phosphate; Guanosine diphosphate mannose; Guanosine triphosphate; Hydrogen Ion; NAD; NADH; NADP; NADPH; Pyrophosphate; Uridine diphosphate glucose; Uridine diphosphate glucuronic acid; Uridine diphosphategalactose; Uridine triphosphate; Water; α-D-Mannose 1-phosphate; α-D-Mannose 6-phosphate; α-D-glucose-1-phosphate; α-D-mannose; β-D-Glucose; β-D-Glucose 6-phosphate

Description
The colonic acid building blocks biosynthesis starts with a Beta-D-Glucose undergoing a transport reaction mediated by a glucose PTS permease. The permease phosphorylates the Beta-D-Glucose, producing a Beta-D-Glucose 6-phosphate. This compound can either change to an Alpha-D-Glucose 6-phosphate spontaneously or into a fructose 6-phosphate through a glucose-6-phosphate isomerase. The latter compound can also be present in E.coli through the interaction of D-fructose and a mannose PTS permease which phosphorylate the D-fructose. Fructose 6-phosphate interacts in a reversible reaction with mannose-6-phosphate isomerase in order to produce a Alpha-D-mannose 6-phosphate. This compound can also be present in E.coli through the interaction of Alpha-D-mannose and a mannose PTS permease which phosphorylates the alpha-D-mannose. Alpha-D-mannose 6-phosphate interacts in a reversible reaction with a phosphomannomutase to produce a alpha-D-mannose 1-phosphate. This compound in turn with a hydrogen ion and gtp undergoes a reaction with a mannose-1-phosphate guanylyltransferase, releasing a pyrophosphate and producing a guanosine diphosphate mannose. Guanosine diphosphate mannose interacts with gdp-mannose 4,6-dehydratase releasing a water, and gdp-4-dehydro-6-deoxy-D-mannose. This compound in turn with hydrogen ion and NADPH interact with GDP-L-fucose synthase releasing NADP and producing a GDP-L-fucose. The Alpha-D-Glucose 6-phosphate interacts in a reversible reaction with phosphoglucomutase-1 to produce a alpha-D-glucose 1-phosphate. This in turn with UTP and hydrogen ion interact with UTP--glucose-1-phosphate uridyleltransferase releasing a pyrophosphate and UDP-glucose. UDP-glucose can either interact with galactose-1-phosphate uridylyltransferase to produce a UDP-galactose or in turn with NAD and water interact with UDP-glucose 6-dehydrogenase releasing a NADH and a hydrogen ion and producing a UDP-glucuronate. GDP-L-fucose, UDP-glucose, UDP-galactose and UDP-glucuronate are sugars that need to be activated in the form of nucleotide sugar prior to their assembly into colanic acid, also known as M antigen. Colanic acid is an extracellular polysaccharide which has been linked to a cluster of 19 genes(wca).

References
PMID 8759852, PMID 8763957, PMID 2457575, PMID 2411636, PMID 2960675, PMID 2951378, PMID 9097040, PMID 9278503, PMID 3023349, PMID 8905232, PMID 8764513